# Type XVIII RTKs: LMR family
Organism: Homo sapiens
Source: scConnect, family

Members (3):
- AATK, LMTK2, LMTK3